Organism: Homo sapiens
Source: Surfaceome, functional category of intercellular communication
Parent category: transporter

Members (11):
1. ATP13A1, ATP13A2, ATP13A3, ATP13A5, ATP1A1, ATP1A2, ATP1A3, ATP1A4, ATP2B2, ATP2B3, ATP2B4

Category: p atpase